MNXR197377: reaction in the MetaNetX namespace

Reaction: peonidin 3-O-beta-D-glucoside (MNXM1366647) = cyanidin 3-O-beta-D-glucoside (MNXM1371015)
Not balanced or not checked.

The same reaction in each source database:
- KEGG R06548: Cyanidin 3-O-glucoside <=> Peonidin 3-O-glucoside
